PASK protein (gene PASK, UniProt Q96RG2, HMDBP09465, locus 2q37.3)

Organism: Homo sapiens
Type: enzyme
EC: 2.7.11.1
General function: Involved in signal transducer activity
Domains: PAS (PF00989), Pkinase (PF00069)

Associated metabolites
Adenosine triphosphate; ADP; Glucagon

Gene Ontology
Function: protein kinase activity; signal transducer activity; molecular transducer activity; atp binding; adenyl ribonucleotide binding; adenyl nucleotide binding; nucleoside binding; binding; catalytic activity; purine nucleoside binding; kinase activity; transferase activity, transferring phosphorus-containing groups; transferase activity
Process: regulation of cellular process; protein amino acid phosphorylation; phosphorylation; phosphate metabolic process; phosphorus metabolic process; signal transduction; metabolic process; cellular metabolic process; regulation of transcription, dna-dependent; regulation of transcription; regulation of gene expression; regulation of macromolecule metabolic process; regulation of metabolic process; regulation of biological process; biological regulation

References
PMID 15489334